Gap junction
Signed signalling graph, receptors to effectors. Organism: Homo sapiens.

- CDK1 inhibits (-) GJA1 GJA1; GJA1 TJP1
- HTR2A (any of HTR2A, HTR2B, HTR2C) activates (+) serotonin; GNA11
- LPAR1 activates (+) 1-acyl-sn-glycerol 3-phosphate; GNAI1
- GNAI1 (any of GNAI1, GNAI2, GNAI3) activates (+) HRAS
- GUCY1A2 (any of GUCY1A2, GUCY1A1, GUCY1B1) activates (+) nitric oxide; PRKG1
- PRKG1 (any of PRKG1, PRKG2) activates (+) GJA1 GJA1; GJA1 TJP1
- ADRB1 activates (+) (R)-noradrenaline; GNAS
- GRM1 (any of GRM1, GRM5) activates (+) L-glutamic acid; GNA11
- GNA11 (any of GNA11, GNAQ) activates (+) PLCB1
- PLCB1 (any of PLCB1, PLCB2, PLCB3, PLCB4) activates (+) ITPR1; PRKCA
- ITPR1 (any of ITPR1, ITPR2, ITPR3) activates (+) PRKCA
- PRKCA (any of PRKCA, PRKCB, PRKCG) activates (+) GJA1 GJA1; GJA1 TJP1
- DRD2 activates (+) dopamine; GNAI1
- GNAI1 (any of GNAI1, GNAI2, GNAI3) inhibits (-) ADCY1
- DRD1 activates (+) dopamine; GNAS
- GNAS activates (+) ADCY1
- ADCY1 (any of ADCY1, ADCY2, ADCY3, ADCY5, ADCY6, ADCY7, ADCY8, ADCY9, ADCY4) activates (+) PRKACA
- PRKACA (any of PRKACA, PRKACB, PRKACG) activates (+) GJA1 GJA1; GJA1 TJP1
- EGF (any of EGF, PDGFA, PDGFB, PDGFC, PDGFD) activates (+) EGFR
- EGFR (any of EGFR, PDGFRA, PDGFRB) activates (+) SRC; GRB2
- GRB2 activates (+) SOS1
- SOS1 (any of SOS1, SOS2) activates (+) HRAS
- HRAS (any of HRAS, KRAS, NRAS) activates (+) RAF1
- RAF1 activates (+) MAP2K1
- MAP2K1 (any of MAP2K1, MAP2K2) activates (+) MAPK1
- MAPK1 (any of MAPK1, MAPK3) inhibits (-) GJA1 GJA1; GJA1 TJP1
- SRC activates (+) GJA1 GJA1; GJA1 TJP1; MAP3K2
- MAP3K2 activates (+) MAP2K5
- MAP2K5 activates (+) MAPK7
- MAPK7 inhibits (-) GJA1 GJA1; GJA1 TJP1
- CSNK1D activates (+) GJA1 GJA1

Genes (70): ADCY1, ADCY2, ADCY3, ADCY4, ADCY5, ADCY6, ADCY7, ADCY8, ADCY9, ADRB1, CDK1, CSNK1D, DRD1, DRD2, EGF, EGFR, GJA1, GJD2, GNA11, GNAI1, GNAI2, GNAI3, GNAQ, GNAS, GRB2, GRM1, GRM5, GUCY1A1, GUCY1A2, GUCY1B1, HRAS, HTR2A, HTR2B, HTR2C, ITPR1, ITPR2, ITPR3, KRAS, LPAR1, MAP2K1, MAP2K2, MAP2K5, MAP3K2, MAPK1, MAPK3, MAPK7, NRAS, PDGFA, PDGFB, PDGFC, PDGFD, PDGFRA, PDGFRB, PLCB1, PLCB2, PLCB3, PLCB4, PRKACA, PRKACB, PRKACG, PRKCA, PRKCB, PRKCG, PRKG1, PRKG2, RAF1, SOS1, SOS2, SRC, TJP1